Pathway figure: Biosynthesis of Non-Endogenous Apocarotenoids in Transgenic Nicotiana glauca
Paper: The Biosynthesis of Non-Endogenous Apocarotenoids in Transgenic Nicotiana glauca. Xin Huang, et al. Metabolites. 2022 Jul;12(7):575. PMC9317256, F1
Automatic matches of the figure's words to Homo sapiens gene names (unchecked): C2, C5, C3

Caption: Biosynthetic pathway of crocins from zeaxanthin in Buddleja davidii. Pictures of B. davidii and N. glauca petals are shown in the upper right. The recombinant enzyme introduced in N. glauca under the control of the CaMV35S promoter is shown in red. The yellow background shows the stages of transformation of crocetindial into the different crocins present in the petals of B. davidii. The arrows show each of the conversion steps catalyzed by the corresponding enzyme in gray. The different substitutions for the crocins present in the petals of B. davidii are shown in the lower left.
